[SAMP]-Gly-Gly-AMP
KEGG compound C21901

Properties
* Formula: C14H19N7O9PR

Reactions
* ATP + [SAMP]-Gly-Gly <=> Diphosphate + [SAMP]-Gly-Gly-AMP (R12099, EC 2.7.7.100)

Comment
* Generic compound in reaction hierarchy

Cross-references
* PubChem: 375580993
